FZF1 regulon
Saccharomyces cerevisiae S288c, YEASTRACT+

Systematic name: YGL254W
Product: Fzf1p
Targets: 275 genes: 163 with DNA binding evidence, 118 with expression evidence, 6 with both
Sign: positive means that the factor raises the gene's expression

DNA footprinting (direct evidence; Avram 1999, PMID 10234785). Strain S288c. Condition: in vitro. Genes bound (1):
SSU1

Chip-on-chip (direct evidence; Harbison 2004, PMID 15343339). Strain S288c. Condition: YPD medium; mid-log phase. Genes bound (17):
PDI1, YCL041C, GID7, YCX1, CSN9, NVJ3, YDR526C, ECM10, VPS55, DFG5, RUP1, SFL1, RNY1, YFS1, VTC3, CTF19, FUN26

Chip-on-chip (direct evidence; Workman 2006, PMID 16709784). Strain S288c. Genes bound (2):
YFS1, CMI7

EMSA (direct evidence; PMID 35809138). Strain BY4741. Condition: in vitro. Genes bound (1):
DDI2

B-gal - wt vs TFBS promoter mutant (direct evidence; PMID 35809138). Strain BY4741. Condition: YPD medium + 0.05% MMS (DNA damaging agent). Genes bound (1):
DDI2

B-gal - wt vs TFBS promoter mutant (direct evidence; PMID 35809138). Strain BY4741. Condition: YPD medium + 20mM cyanamide. Genes bound (1):
DDI2

Chip-on-chip (direct evidence; Lee 2002, PMID 12399584). Strain S288c. Condition: YPD medium; mid-log phase. Genes bound (80):
POP7, COS111, HIS7, GLK1, CDC50, GLE1, NUS1, YDL109C, RAM1, RAD57, YDR042C, AIM7, CSN9, PEX5, MNN10, HIM1, TLG1, PRP3, YDR526C, RBA50, NPR2, SPF1, ECM10, VAC8, RPS24A,
YFR054C, CTT1, PSD2, SLH1, GAR1, YHR138C, LIN1, SLN1, CFD1, DAS1, RPA34, MPP10, CAL4, VPS55, BFA1, MGM101, MCH2, SNU114, CTK1, NFU1, YLL032C, SEN2, PEP3, YSH1, ATP25,
EPO1, STO1, RRB1, DML1, BCH1, DFG5, PET111, RRN9, PYP1, YSP3, RUP1, SFL1, TPO4, ENV7, RNY1, PMA2, YFS1, CIP1, RQC2, RPN7, MSS18, FUN26, LDS1, PSK1, SNR190,
SNR44, SNR57, YNCG0004W, YNCE0014W, YNCJ0001C

ChIP-exo (direct evidence; Rossi 2021, PMID 33692541). Strain BY4741. Condition: YPD medium, 25.C. Genes bound (74):
TEF2, ICS2, AMN1, GAL3, SNQ2, AGE1, API2, SNA2, GLY1, IES6, ANP1, UTR5, HYP2, MIT1, ARB1, PHM8, PMD1, DEG1, PMA1, BRP1, EFM5, CAX4, TDH3, YGR210C, ZPR1,
ENO2, RGI2, VHR1, SGN1, DAS1, TDH2, YKL097C, CWP2, FBA1, YKR041W, UTH1, TPO1, ISA1, RPL15A, PDC1, YLR108C, AHP1, CCW12, ILV5, TUB3, PHO84, BUD22, CLN1, PCL1, YNL146W,
MFA2, RPL9B, ADH1, WHI2, ATG40, PDR5, DFR1, ENV9, SRL1, CLN2, RPS6A, RPS9A, CIT3, TEF1, SSA1, EFB1, TFC3, RPS8A, YDR524C-B, YGR035W-A, YIR018C-A, AMK1, SPO24, YDR524W-C

lacZ - wt vs TF overexpression (indirect evidence; Sarver 2005, PMID 16014606). Strain S288c. Condition: SCD medium. Genes positively regulated (3):
DDI3, DDI2, YNR064C

lacZ - wt vs TF mutant (indirect evidence; Sarver 2005, PMID 16014606). Strain S288c. Condition: 100mM DPTA NONOate. Genes positively regulated (2):
YHB1, SSU1

Microarray analysis - wt vs TF mutant (indirect evidence; Reimand 2010, PMID 20385592). Strain S288c. Condition: YPD medium; mid-log phase. Genes positively regulated (1):
YML094C-A

RT-PCR - wt vs TF mutant (indirect evidence; Merhej 2015, PMID 25732006). Strain S288c. Condition: Cells were grown in minimal medium buffered to pH7.4 and DPTA-NONOate was added to a final concentration of 1 mM at time zero. Cultures were harvested after 50 min of DPTA-NONOate treatment. Genes positively regulated (1):
YHB1

RT-PCR - wt vs. TF mutant (indirect evidence; Nasuno 2021, PMID 34245655). Strain S288c X2180-1A. Condition: SD medium + 0.5mM MAHMA NONOate (NOC9), 30.C, 1h. Genes positively regulated (2):
YHB1, SSU1

RT-PCR - wt vs TF mutant (indirect evidence; PMID 35809138). Strain BY4741. Condition: YPD medium + 0.05% MMS (DNA damaging agent). Genes positively regulated (2):
DDI3, DDI2

RT-PCR - wt vs TF mutant (indirect evidence; PMID 35809138). Strain BY4741. Condition: YPD medium + 20mM cyanamide. Genes positively regulated (2):
DDI3, DDI2

Beta-gal - wt vs TF mutant (indirect evidence; PMID 35809138). Strain BY4741. Condition: YPD medium + 0.05% MMS (DNA damaging agent). Genes positively regulated (1):
DDI2

Beta-gal - wt vs TF mutant (indirect evidence; PMID 35809138). Strain BY4741. Condition: YPD medium + 20mM cyanamide. Genes positively regulated (1):
DDI2

Microarray analysis - WT vs TF Deletion (indirect evidence; Reimand 2010, PMID 20385592). Strain BY4741; S288C; R1158. Condition: Standard YPD conditions Dataset ewxtracted from The Longhorn Array Database (LAD). Transcription factor gene deletion. Genes negatively regulated (38):
PHO5, ATP5, VAM7, POX1, RPN14, NNF2, YGR139W, DUR3, TDA11, ATG32, YKL177W, RQT4, MRS4, BUD20, YLR184W, YLR297W, CDA1, YLR416C, SPO20, MSS1, RCH1, ARG80, NDE1, RKR1, YCK2,
AQR1, YNR066C, PFK27, IZH4, YRM1, YOR268C, FRE5, YPL162C, LDS1, YRO2, NET1, LOH1, YIL082W-A

Microarray analysis - WT vs TF Deletion (indirect evidence; Reimand 2010, PMID 20385592). Strain BY4741; S288C; R1158. Condition: Standard YPD conditions Dataset ewxtracted from The Longhorn Array Database (LAD). Transcription factor gene deletion. Genes positively regulated (75):
OPY1, GPX2, YPT10, MRPL32, GCV1, KIN1, UME6, RNH202, SMB1, YFR006W, ERJ5, FZF1, MCY1, TIM21, RTS3, MIC26, YCK1, CRP1, SET5, DOT5, DSN1, NNF1, BAT2, VPH2, CCE1,
CAP1, MET14, SED5, MLO50, ARP6, ICT1, TOS4, SEC72, GIM5, CCS1, SAM37, MED11, FDO1, SSO2, CLN1, ERG8, TAF9, GFD1, YMR321C, PCL1, PDR17, RHO2, COG5, DCP1, YOL029C,
YOR029W, HIR2, WHI2, SGO1, CDC21, UFE1, WTM2, RRG7, FRT1, MSC6, SNX3, SCP1, BBP1, PRM4, TFB2, VPS30, SSU1, RGL1, DIG1, SWI1, SEC8, BRR1, SCD6, BET2, PEP8
